Pathway figure: Does Abiotic Host Stress Favour Dothideomycete-Induced Disease Development?
Paper: Does Abiotic Host Stress Favour Dothideomycete-Induced Disease Development?. Laura Röhrig, et al. Plants (Basel). 2022 Jun;11(12):1615. PMC9227157, F1

Caption: Overview of host temperature stress signalling pathways and the impact of temperature stress on Dothideomycete-induced disease severity. highlights the signalling pathways (left) and effects of cold (blue) and heat stress (orange) on the severity of several Dothideomycete-induced diseases (right). The cold response cascade presented is shared between A. thaliana and rice. The membrane protein chilling tolerance divergence 1 (COLD1) triggers the release of calcium ions (Ca2+) upon the perception of freezing and chilling stress. Mitogen-activated protein kinase (MAPK) mediates this signalling via the expression of transcription factors such as inducer of C-repeat binding factor (CBF) expression 1 (ICE1), which in turn activates the expression of cold responsive (COR) genes via transcriptional activators such as CBF. The ICE1-CBF-COR pathway is a key response pathway to cold stress. The change of membrane fluidity upon heat stress is proposed to induce a signalling cascade mediated by Ca2+. The heat shock proteins HSP70/90 repress the activity of the heat stress transcription factor HsfA1, a master regulator of thermotolerance in the absence of heat stress. Upon heat stress, this regulator is activated and targets downstream transcription factors, which in turn modulate the synthesis of chaperones and enzymes involved in degradation of unfolded proteins and scavenging of reactive oxygen species (ROS).
